Relations of Homo sapiens RHOD in Comparative Toxicogenomics Database, through Pathway Commons

RHOD is affected by (-)-epigallocatechin 3-gallate [PMID 18851785]; 14-Deoxy-11,12-didehydroandrographolide [PMID 22101062]; 3,3',4,4'-tetrachlorobiphenyl [PMID 20638727]; N(alpha)-methyl-L-tryptophan [PMID 31054353]; Resveratrol [PMID 23557933]; S-(1,2-dichlorovinyl)-L-cysteine [PMID 35811015]; aflatoxin B1 [PMID 21641981, 27153756]; aristolochic acid A [PMID 33212167]; atrazine [PMID 18585445]; benzo[a]pyrene [PMID 22228805, 27901495, 32234424]; butan-1-ol [PMID 29432896]; cadmium atom [PMID 35301059]; cannabidiol [PMID 30096889]; carbamazepine [PMID 25979313]; chloropicrin [PMID 26352163]; cisplatin [PMID 27392435]; dimethylarsinous acid [PMID 20886546]; doxorubicin [PMID 29803840]; ethanol [PMID 29432896]; perfluorooctane-1-sulfonic acid [PMID 27153767]; sunitinib [PMID 31533062]; tert-butyl hydroperoxide [PMID 15336504]; urethane [PMID 28818685]; valproic acid [PMID 17292431, 17963808, 25979313].